Organism: Staphylococcus aureus (strain NCTC 8325 / PS 47)

Sub-pathway: L-tryptophan from chorismate
Step 2 of 5: Anthranilate phosphoribosyltransferase, gene trpD (SAOUHSC_01368), UniProt Q2FYR7, EC 2.4.2.18
  N-(5-phospho-beta-D-ribosyl)anthranilate + diphosphate = 5-phospho-alpha-D-ribose 1-diphosphate + anthranilate [RHEA:11768]
  Cofactors: Mg(2+)
  Function: Catalyzes the transfer of the phosphoribosyl group of 5-phosphorylribose-1-pyrophosphate (PRPP) to anthranilate to yield N-(5'-phosphoribosyl)-anthranilate (PRA).
  Evidence for the pathway: by sequence model
Step 3 of 5: N-(5'-phosphoribosyl)anthranilate isomerase, gene trpF (SAOUHSC_01370), UniProt Q2FYR5, EC 5.3.1.24
  N-(5-phospho-beta-D-ribosyl)anthranilate = 1-(2-carboxyphenylamino)-1-deoxy-D-ribulose 5-phosphate [RHEA:21540]
  Evidence for the pathway: by sequence model
Step 4 of 5: Indole-3-glycerol phosphate synthase, gene trpC (SAOUHSC_01369), UniProt Q2FYR6, EC 4.1.1.48
  1-(2-carboxyphenylamino)-1-deoxy-D-ribulose 5-phosphate + H(+) = (1S,2R)-1-C-(indol-3-yl)glycerol 3-phosphate + CO2 + H2O [RHEA:23476]
  Evidence for the pathway: by sequence model
Step 5 of 5: Tryptophan synthase alpha chain, gene trpA (SAOUHSC_01372), UniProt Q2FYR3, EC 4.2.1.20
  (1S,2R)-1-C-(indol-3-yl)glycerol 3-phosphate + L-serine = D-glyceraldehyde 3-phosphate + L-tryptophan + H2O [RHEA:10532]
  Evidence for the pathway: by sequence model
Step 5 of 5: Tryptophan synthase beta chain, gene trpB (SAOUHSC_01371), UniProt Q2FYR4, EC 4.2.1.20
  (1S,2R)-1-C-(indol-3-yl)glycerol 3-phosphate + L-serine = D-glyceraldehyde 3-phosphate + L-tryptophan + H2O [RHEA:10532]
  Cofactors: pyridoxal 5'-phosphate
  Evidence for the pathway: by sequence model

Pathway: L-tryptophan biosynthesis (amino-acid biosynthesis) in Staphylococcus aureus (strain NCTC 8325 / PS 47).
